EC 3.4.21.68: t-Plasminogen activator (BRENDA) (part 7 of 8)
Reaction: Specific cleavage of Arg-/-Val bond in plasminogen to form plasmin
Function in Mus musculus: physiological function (tPA potentiates excitotoxicity by interacting with and cleaving the N-terminal end of the NR1 subunit of N-methyl-D-aspartate receptors, leading to an increased calcium influx, Erk1/2 activation, and neurotoxicity, mechanism, overview) [Macrez 2010]; physiological function (tissue plasminogen activator, tPA, is the primary source of plasminogen activator in the brain, and is a member of the fibrinolytic system and a serine protease that converts the zymogen plasminogen into the active protease plasmin, and thus cleaves fibrin and dissolves newly formed clots. Bone marrow stromal cells significantly improve functional recovery from stroke dependent on tPA function, overview. In tPA knockout mice, no bone marrow stromal cell effect is observed on functional recovery) [Shen 2011]; malfunction (tPA-deficient ALBPLG1 mice show no difference in survival, bacterial dissemination or the pathology of GAS infection in the absence of tPA in AlbPLG1/tPA-/- mice compared to wild-type AlbPLG1 mice) [Ly 2019]; physiological function (plasmin(ogen) acquisition is critical for invasive disease initiation by Streptococcus pyogenes (GAS), limited role of tissue-type plasminogen activator in a mouse model of Group A streptococcal infection) [Ly 2019]; metabolism (the plasminogen-plasmin (PLG-PLA) system plays a role in thrombolysis, being capable of degrading blood clots. THe system consists of plasminogen, the inactive zymogen produced principally in the liver, its activators (tissue plasminogen activator, tPA and uroquinase plasminogen activator, uPA (EC 3.4.21.73)), their inhibitors (belonging to the serpin gene superfamily, named PAI-1, PAI-2, PAI-3 and protease nexin I), the uPA receptor and, finally, the active enzyme plasmin and its inhibitor, alpha-antiplasmin (alpha-PL). Apart from its fibrinolytic function, the PLG-PLA system is important in degrading the extracellular matrix in multiple tissues contributing to cell migration, angiogenesis, tissue repair and remodelling or tumour invasion) [Garcia-Vazquez 2019]; tPA is active in solution [Garcia-Vazquez 2019]; physiological function (tissue plasminogen activator (tPA) of paternal origin is necessary for the success of in vitro but not of in vivo fertilisation in the mouse. The presence of exogenous plasminogen drastically reduces the fertilisation rate under in vitro conditions. When plasminogen is present in combination with inhibitors (e.g. alpha-PL or EACA), the fertilisation rate is partially restored) [Garcia-Vazquez 2019]
Expression in Mus musculus: for hemostatic function of endothelial cells, tissue plasminogen activator secretion by Puro-selected endothelial cells are measured with or without shear stress exposure. Tissue plasminogen activator, which has fibrinolytic function, is known to increase with exposure to shear stress. Free tissue plasminogen activator level is increased in Tie1- and platelet endothelial cell adhesion molecule promoter-driven Puro-selected cells, but Flk1 and vascular endothelial-cadherin promoter-driven cells show the opposite trend. The levels of free tissue plasminogen activator in embryonic stem cell-derived cells are much higher than that of EOMA cells in general. plasminogen activator inhibitor-1 secretion by these cells can be estimated by comparing the ratio between free and total tissue plasminogen activator because total tissue plasminogen activator reflects plasminogen activator inhibitor-1 bound as well as free tissue plasminogen activator. Abnormally high plasminogen activator inhibitor-1 secretion indicates by high bound tissue plasminogen activator in EOMA cells can result from in vitro culture conditions of EOMA in its proliferative state, because quiescent endothelial cells have very low plasminogen activator inhibitor-1. Higher free/total tissue plasminogen activator ratio in embryonic stem cell-derived endothelial cells indicates lower plasminogen activator inhibitor-1 level in these cells, and thus these cells may be closer to quiescence [Kim 2010a]
Localisation in Mus musculus: vesicle [Pothakos 2010]; extracellular [Emmetsberger 2010]
Source tissue in Mus musculus: lymphosarcoma cell [Nulkar 1991]; fibroblast [Fredriksson 2004]; kidney [Fredriksson 2004]; lung [Fredriksson 2004]; brain (primary hippocampal neuron) [Medina 2005]; Neuro-2a cell [Medina 2005]; PEA-13 cell [Hu 2006]; brain (a decreased expression on the protein and on the mRNA level in elderly mice and in mice overproducing amyloid-beta peptide assemblies is shown) [Cacquevel 2007]; keratinocyte (present in keratinocytes at the leading edge of the wound) [Lian 2008]; amygdala [Hou 2009, Pothakos 2010, Sashindranath 2011]; brain [Pothakos 2010, Correa 2011, Sashindranath 2011, Noel 2011, Shen 2011]; cerebellar Purkinje cell [Pothakos 2010]; corpus striatum [Pothakos 2010]; hippocampus [Pothakos 2010, Emmetsberger 2010, Sashindranath 2011]; prefrontal cortex [Pothakos 2010]; embryonic stem cell line [Kim 2010a]; EOMA cell (mouse endothelial cell line EOMA) [Kim 2010a]; neuron primary cultures of mature cortical neurons [Baron 2010]; cerebral grey matter [Correa 2011]; corpus callosum [Correa 2011]; oligodendrocyte [Correa 2011]; white matter [Correa 2011]; neuron (primary hippocampal neuronal cultures) [Emmetsberger 2010]; central nervous system (tissue-type plasminogen activator is a major protease of the central nervous system) [Sashindranath 2011]; cerebellum [Sashindranath 2011]; cerebral cortex [Sashindranath 2011]; real-time PCR quantitative mRNA analysis and activity distribution in control and stimulated brain sections, overview [Sashindranath 2011]; neuron [Sashindranath 2011, Xin 2010]; astrocyte [Xin 2010, Shen 2011]; commercial preparation (recombinant enzyme) [Noel 2011]; forebrain [Noel 2011]; tPA colocalizes with neuronal marker MAP2, astrocytic marker glial fibrillary acidic protein, microglial marker isolectin IB4, or endothelial marker von Willebrand factor, overview [Shen 2011]; oocyte [Garcia-Vazquez 2019]; ovarian cumulus cell [Garcia-Vazquez 2019]; spermatozoon [Garcia-Vazquez 2019]; zona pellucida [Garcia-Vazquez 2019]
Variants in Mus musculus: mice double deficient for urokinase-type (uPA) and tissue-type plasminogen activator (tPA) show a substantial delay in wound healing compared to mice single deficient in either uPA or tPA [Lund 2006]; tPA knockout mice are protected against kainic acid-induced hippocampal damage and are resistant to focal cerebral ischemic injury. Exogenous tPA exacerbates ischemic injury in both wild-type and tPA-null mice [Adibhatla 2008]; compared with wild-type, apoptosis of interstitial myofibroblasts is increased in tPA-/- mice after obstructive injury [Hu 2008]; mice in which the tPA gene has been disrupted do not show anxiety after repeated stress [Hou 2009]; S481A (catalytically inactive tPA mutant) [Emmetsberger 2010]; construction of tPA knockout mice, and of transgenic T4 mice selectively overexpressing tPA in neurons [Sashindranath 2011]; S481A (catalytically inactive tPA) [Noel 2011]; tPA-deficient ALBPLG1 mice show no difference in survival, bacterial dissemination or the pathology of GAS infection in the absence of tPA in AlbPLG1/tPA-/- mice compared to wild-type AlbPLG1 mice [Ly 2019]
Subunits in Mus musculus: monomer (1 * 66000, mouse, SDS-PAGE under reducing conditions) [Nulkar 1991]
Molecular weight in Mus musculus: 66000 Da (mouse, gel filtration) [Nulkar 1991]
Cloning in Mus musculus: expressed in COS-1 cells [Fredriksson 2004]
Application in Mus musculus: medicine (it is shown that exogenous tPA or tPA/plasminogen promotes axonal regeneration, remyelination, and functional recovery after sciatic nerve injury in the mouse, probably through removal of fibrin deposition and activation of MMP-9-positive macrophages, which may be responsible for myelin debris clearance and preventing collagen scar formation. Therefore, tPA may be useful for treatment of peripheral nerve injury) [Zou 2006]; medicine (the present data support a model in which amyloid deposition in Alzheimer's disease induces a decrease in tPA activity through the overproduction of PAI-1 by activated glial cells) [Cacquevel 2007]; medicine (tPA generation in wound epidermis is at least partially controlled by changes in local interleukin-1alpha activity) [Lian 2008]; medicine (tPA-plasmin pathway dysfunction may play a role in the link between major depressive disorder and cardiovascular disease. Agents that modulate tPA-plasminogen activity may be potential drugs for the treatment of patients with both major depressive disorder and cardiovascular disease) [Hou 2009]; medicine (it is used clinically to dissolve) [Pothakos 2010]; diagnostics (alterations in tPA activity levels can be used as a biomarker for perturbations in brain homeostasis) [Sashindranath 2011]; medicine (putative interaction and cleavage of NR1 subunit of N-methyl-D-aspartate receptors by a tPA-dependent mechanism can be a relevant therapeutic target for stroke treatment in humans) [Macrez 2010]
Names used in Mus musculus: Tissue plasminogen activator [Fredriksson 2004, Medina 2005, Lian 2008, Adibhatla 2008, Hou 2009, Pothakos 2010, Kim 2010a, Baron 2010, Correa 2011, Emmetsberger 2010, Xin 2010, Noel 2011, Macrez 2010, Shen 2011, Garcia-Vazquez 2019]; tPA [Fredriksson 2004, Medina 2005, Hu 2006, Lund 2006, Zou 2006, Cacquevel 2007, Lian 2008, Adibhatla 2008, Hu 2008, Hou 2009, Pothakos 2010, Kim 2010a, Baron 2010, Ohki 2010, Correa 2011, Emmetsberger 2010, Sashindranath 2011, Xin 2010, Noel 2011, Macrez 2010, Shen 2011, Ly 2019, Garcia-Vazquez 2019]; Tissue-type plasminogen activator [Hu 2006, Adibhatla 2008, Hu 2008, Baron 2010, Sashindranath 2011, Ly 2019]; tissue type plasminogen activator [Ohki 2010]; PLAT [Garcia-Vazquez 2019]

Protein in Rattus norvegicus: studied in [Lijnen 1992, Komoriya 2007, Hultman 2010, Zhang 2010, Kim 2011, Schonfeld-Dado 2011]; Plat (P19637) [Medina 2005, Hu 2006]; SHR and Wistar-Kyoto rats [Adibhatla 2008]; Sprague-Dawley rats [Lee 2008]; Sprague-Dawley rat [David 2010]
Natural substrates and products in Rattus norvegicus: plasminogen + H2O -> plasmin + ? [Medina 2005, Hu 2006, Hultman 2010, Zhang 2010]
Substrates and products in Rattus norvegicus: plasminogen + H2O -> plasmin + ? [Lijnen 1992]; methylsulfonyl-D-cyclohexylglycyl-Arg-7-amido-4-methylcoumarin + H2O -> methylsulfonyl-D-cyclohexylglycyl-Arg + 7-amino-4-methylcoumarin (chromogenic substrate) [David 2010]; casein + H2O -> ? (endogenous TPA activities in the ipsilateral ischemic hemisphere are measured using casein-zymography) [Zhang 2010]; casein + H2O -> ? (casein zymography assay) [Kim 2011]
Activators (+) in Rattus norvegicus: dibutyryl-cAMP (slightly increases level of tPA mRNA expression. Concentration-dependently increases tPA activity in both basal and lipopolysaccharide-stimulated rat primary astrocytes. Treatment with 100 micromol increases tPA activity by 757.9% compared with lipopolysaccharide treatment. Differentially modulates MMP-9 and tPA activity through a mechanism related to PKA activation. Co-treatment with lipopolysaccharide and dibutyryl-cAMP does not have an additive effect on tPA mRNA induction) [Lee 2008]; IBMX (increases tPA activity in lipopolysaccharide-stimulated rat primary astrocytes) [Lee 2008]; lipopolysaccharide (slightly increases level of tPA mRNA expression. Co-treatment with lipopolysaccharide and dibutyryl-cAMP does not have an additive effect on tPA mRNA induction) [Lee 2008]; rolipram (increases tPA activity in lipopolysaccharide-stimulated rat primary astrocytes) [Lee 2008]
Inhibitors (-) in Rattus norvegicus: 2,7-bis-(4-amidinobenzylidene)-cycloheptanone-(1)dihydrochloride [Medina 2005]; H89 (inhibits dibutyryl-cAMP-mediated changes in tPA activity without affecting metalloproteinase-9 activity) [Lee 2008]; lipopolysaccharide (decreases tPA activity. Co-treatment with dibutyryl-cAMP and lipopolysaccharide dose-dependently prevents lipopolysaccharide-induced downregulation of tPA activity) [Lee 2008]; plasminogen activator inhibitor-1 (plays a major role in the regulation of tPA activity) [Lee 2008]; Rp-cAMP (inhibits dibutyryl-cAMP-mediated changes in tPA activity without affecting metalloproteinase-9 activity) [Lee 2008]; xenon (intraischemic xenon dose-dependently inhibits tissue-type plasminogen activator-induced thrombolysis and subsequent reduction of ischemic brain damage, postischemic xenon virtually suppresses ischemic brain damage and tissue-type plasminogen activator-induced brain hemorrhages and disruption of the blood-brain barrier, therefore xenon should not be administered before or together with a tissue-type plasminogen activator therapy) [David 2010]; plasminogen activator inhibitor type-1 (major inhibitor of tissue-type plasminogen activator in the blood) [Hultman 2010]; plasminogen activator inhibitor-1 (PAI-1, astrocyte-derived, induction of PAI-1 by lipopolysaccharide stimulation in astrocytes) [Kim 2011]; plasminogen activator inhibitor-1 (PAI-1, endogenous inhibitor of tPA in the cell) [Schonfeld-Dado 2011]
Ki in Rattus norvegicus: 0.000035 mM for 2,7-bis-(4-amidinobenzylidene)-cycloheptanone-(1)dihydrochloride [Medina 2005]
IC50 in Rattus norvegicus: for xenon (although xenon at 25% (v/v) has no effect, xenon at higher concentrations of 37.5, 50 and 75% inhibit the catalytic efficiencies of murine enzyme, IC50 is 37.39% (v/v)) [David 2010]
Specific activity in Rattus norvegicus: tPA and PAI-1 activities in neural cells, overview [Kim 2011]
Function in Rattus norvegicus: physiological function (serine protease) [David 2010]; metabolism (tissue-type plasminogen activator functions as the main activator of the fibrinolytic process in the intravascular compartment) [Hultman 2010]; physiological function (tissue-type plasminogen activator is a serine protease that converts plasminogen into the active enzyme plasmin, which in turn degrades the fibrin of the forming thrombus) [Hultman 2010]; alteplase is the full-length recombinant human TPA, while reteplase, K2P, is the domain deletion mutant comprising only the Kringle-2 domain and protease domain of TPA. Reteplase shows a better protective effect than alteplase, suggesting that F, P, or K1 domain in TPA diminishes the brain-protective effect [Zhang 2010]; physiological function (the Kringle-2 domain, residues 176-262 of TPA, is the essential structure required for the brain-protective activity of TPA, employing the rat middle cerebral artery occlusion, MCAO, model. The Kringle-2 domain of tissue plasminogen activator significantly reduces mortality and brain infarction in middle cerebral artery occlusion rats. Tissue plasminogen activator shows brainprotective activity within the first 15 min after cerebral ischemia in rats) [Zhang 2010]; physiological function (regulatory mechanism of the plasminogen activator system in astrocytes, overview) [Kim 2011]; physiological function (tPA is a pivotal player in slowly progressing activity deprivation-induced neurodegeneration, e.g. induced by blockade of neuronal activity using tetrodotoxin, TTX. Neurons degenerate slowly and die in a manner resembling neurodegenerative diseases-induced neuronal cell death. Transfection of an endogenous tPA inhibitor, plasminogen activator inhibitor-1, protected the TTX-exposed neurons from dying) [Schonfeld-Dado 2011]
Expression in Rattus norvegicus: influence of endothelial cells on astrocytic gene expression of t-PA using an in vitro model of the blood-brain barrier, primary rat astrocyte-enriched cultures are cocultured with primary adult rat brain microvascular endothelial cells on opposite sides of a transwell membrane, after co-culturing for 9-11 days, the cultures are treated with lipopolysaccharide for 8 h or 24 h, t-PA mRNA expression in astrocytes are unaffected by co-cultivation and/or lipopolysaccharide treatment, analysis of endothelial t-PA gene expression reveals increased unaltered t-PA mRNA levels [Hultman 2010]; the effects of lipopolysaccharide treatment on the astrocyte levels t-PA transcripts are investigated, lipopolysaccharide does not induce any significant alterations in t-PA gene expression in either monocultured or co-cultured astrocytes [Hultman 2010]; the influence of astrocytes on endothelial t-PA mRNA expression is studied, for co-cultured endothelial cells, no altered t-PA mRNA levels are observed between the co-cultured cells and the monocultured endothelial cells after treatment with lipopolysaccharide [Hultman 2010]; when astrocytes are co-cultured with endothelial cells, no significant alterations in the mRNA levels of t-PA mRNA expression are observed in cocultured astrocytes [Hultman 2010]
Localisation in Rattus norvegicus: extracellular (tPA activity in both the cellular extract and the supernatant of cultured astrocytes) [Kim 2011]; intracellular (tPA activity in both the cellular extract and the supernatant of cultured astrocytes) [Kim 2011]
Source tissue in Rattus norvegicus: brain (primary hippocampal neuron) [Medina 2005]; NRK-49F cell [Hu 2006]; liver [Komoriya 2007]; less tPA in SHR rats compared to Wistar-Kyoto rats after 24 h permanent middle cerebral artery occlusion [Adibhatla 2008]; primary astrocyte [Lee 2008]; pup (1- to 2-day-old pups) [Lee 2008]; commercial preparation (actilyse) [David 2010]; astroglial cell (primary astroglial cultures prepared from newborn rat cerebral cortices) [Hultman 2010]; cell culture (in vitro model of the blood-brain barrier, primary rat astrocyte-enriched cultures are co-cultured with primary adult rat brain microvascular endothelial cells on opposite sides of a transwell membrane) [Hultman 2010]; endothelial cell [Hultman 2010]; brain [Zhang 2010, Schonfeld-Dado 2011]; glial cell (primary culture) [Kim 2011]; hippocampus [Kim 2011]; neuron (primary culture) [Kim 2011]; neuronal cell [Schonfeld-Dado 2011]
Variants in Rattus norvegicus: a much lower uptake clearance is found in the liver for lanoteplase compared to wild-type t-PA. Rate constants for cell surface binding, internalization, and degradation of lanoteplase are also lower than those for t-PA in primary cultured rat hepatocytes. Results suggest that the improved stability of lanoteplase in vivo is due to the delay in the receptor-mediated endocytosis of lanoteplase. Uptake clearance in liver decreases with coadministration of lactoferrin, a ligand for low-density lipoprotein receptor-related protein (LRP) and the asialoglycoprotein receptors (ASGP) and in Irpap1-/- mice, which have a hereditary deficiency of lipoprotein receptor-related protein. Uptake clearance is not affected by mannose, whereas that of t-PA decreases with both ligands and in Irpap1(-/-) mice. Hepatic disposition of lanoteplase seems to be mediated by common specific receptors for t-PA, including LRP and the ASGP receptors [Komoriya 2007]; disposition profile of lanoteplase, a recombinant mutant of t-PA, in vivo and the kinetics of receptor-mediated endocytosis of this recombinant t-PA in vitro is examined to kinetically characterize the mechanism underlying its tissue distribution and elimination [Komoriya 2007]; reteplase is a bacterially expressed TPA deletion mutant comprising residues 176-527 of wild-type TPA. Plasminogen is activated to plasmin by reteplase, and then reteplase is completely cleaved by plasmin into a two-chain form, which is composed of Kringle-2 and P domain linked by a disulfide bond [Zhang 2010]; S478A (non-proteolytic TPA full-length mutant) [Zhang 2010]
Molecular weight in Rattus norvegicus: 68000 Da (casein zymography or gel filtration) [Lee 2008]
pH optimum in Rattus norvegicus: 8 (assay at) [Zhang 2010]
Temperature optimum in Rattus norvegicus: 37 °C (assay at) [David 2010, Zhang 2010]
Cloning in Rattus norvegicus: astrocytes co-transfected with metalloproteinase-9 or tPA luciferase reporter plasmid and pCMV-beta-galactosidase reporter plasmid [Lee 2008]
Application in Rattus norvegicus: medicine (therapy for acute ischemic stroke) [David 2010]
Names used in Rattus norvegicus: Tissue plasminogen activator [Medina 2005, Komoriya 2007, Adibhatla 2008, Lee 2008, Zhang 2010, Kim 2011]; tPA [Medina 2005, Hu 2006, Adibhatla 2008, Lee 2008, David 2010, Zhang 2010, Kim 2011, Schonfeld-Dado 2011]; Tissue-type plasminogen activator [Hu 2006, Adibhatla 2008, David 2010, Hultman 2010, Schonfeld-Dado 2011]; t-PA [Komoriya 2007, Hultman 2010]; Alteplase [David 2010, Zhang 2010]; alteplase is the full-length recombinant human TPA, while reteplase (K2P) is the domain deletion mutant comprising only the Kringle-2 domain and protease domain of TPA [Zhang 2010]

Protein in synthetic construct: studied in [Sun 2009, Ma 2009, Cuadrado 2008, Luo 2008, Onder 2008, Cekinmez 2008, Lobov 2008]
Substrates and products in synthetic construct: tPA induces N27 neuroblast cell death in a dose-and time-dependent manner [Sun 2009]; plasminogen + H2O -> plasmin + ? [Ma 2009, Lobov 2008]; S-2288TM + H2O -> ? (amidolytic activity of recombinant tPA bound to polyacrylic acid-coated magnetite is 87% of that of free recombinant tPA. Amidolytic activity of recombinant tPA immobilized on magnetic nanoparticles coated with dextran is only 11-24% of recombinant tPA bound to polyacrylic acid-coated magnetite) [Ma 2009]; t-PA treatment promotes metalloproteinase-9, metalloproteinase-8, and tissue inhibitor metalloproteinase-2 release from human neutrophils ex vivo within 10 and 30 min. t-PA treatment also promotes metalloproteinase-9 release in formyl peptide-preactivated neutrophils. t-PA treatment stimulates neutrophil degranulation [Cuadrado 2008]
Inhibitors (-) in synthetic construct: Aprotinin (mitigates tPA-induced neuronal injury. Pre-treatment of N27 cells with aprotinin for 30 min before tPA exposure is protective against cell death, increasing the cell viability to 91.8% at a tPA concentration of 20 microg/ml. When aprotinin treatment follows tPA exposure, cell death is proportional to the length of tPA exposure) [Sun 2009]; bivalirudin (does not exert any protective effect when added at concentrations of 20-200 microg/ml (cell viability of 51.8%)) [Sun 2009]; epsilon-aminocaproic acid (mitigates tPA-induced neuronal injury) [Sun 2009]; Glu-Gly-Arg-chlormethylketone (directly binds to the catalytic site of tPA. 100 microg/ml given before tPA exposure, reduces cell death (cell viability of 80.5%)) [Sun 2009]; Phe-Pro-Arg-chlormethylketone (directly binds to the catalytic site of tPA. 100 microg/ml given before tPA exposure, reduces cell death (cell viability of 85.7%)) [Sun 2009]; plasminogen activator inhibitor type 2 (can inhibit cell-bound tPA activity in vitro and thus prevents plasmin formation. Plasminogen activator inhibitor type 2 prevents annexin II heterotetramer/tPA-mediated plasminogen activation by its classic serpin inhibitory activity rather than through competition with tPA/plasminogen for binding. It inhibits cell bound tPA-induced plasmin activity in both an annexin II heterotetramer-dependent and -independent manner) [Lobov 2008]
KM in synthetic construct: 3.5 mM for S-2288TM (recombinant tPA) [Ma 2009]; 4.1 mM for S-2288TM (recombinant tPA bound to polyacrylic acid-coated magnetite) [Ma 2009]
Localisation in synthetic construct: cytoplasm (the fusion nucleoprotein with a tPA signal sequence) [Luo 2008]; cell surface [Lobov 2008]; membrane [Lobov 2008]
Cloning in synthetic construct: nucleoprotein derived from H5N1 influenza virus fused with a tPA signal sequence, amplified, digested with Hind III and XhoI, cloned into pVAX1 and transfected into Vero cells. 293T cells transiently transfected with ptPAs/nucleoprotein [Luo 2008]; expressed in HeLa cells and MCF-7 cells [Lobov 2008]
Application in synthetic construct: drug development (antifibrinolytic agents may be useful for protecting neurons when tPA-mediated damage is anticipated) [Sun 2009]; medicine (working strategy for targeted delivery of recombinant tPA bound to magnetic nanoparticles with less than 20% of a regular dose under magnetic guidance, resulting in effective thrombolysis and restore of hemodynamics in the rat embolic model) [Ma 2009]; drug development (neutrophils are good candidates to be the main source of metalloproteinase-9 following t-PA stroke treatment and in consequence, are partially responsible for thrombolysis-related brain bleedings. Combined therapy of t-PA with a metalloproteinase-9 or a neutrophil degranulation inhibitor may improve safety and efficacy of thrombolytic therapy in the acute phase of stroke) [Cuadrado 2008]; medicine (vaccination with a nucleoprotein with a tPA signal sequence efficiently clears homologous H5N1 influenza virus in infected lungs and induces partial cross-protection against heterologous, highly pathogenic H5N1 strains in mice. IFN-gamma producing T cells are more efficiently induced and expanded in mice immunized with ptPAs/nucleoprotein vaccine) [Luo 2008]; drug development (both TPA-antibiotic locks and heparin-antibiotic locks used in conjunction with systemic antibiotics can effectively clear catheter-related bacteraemia in children without significant late recurrence at 6 weeks. The mean infection-free survival of the catheters following TPA-antibiotic locks treatment is shorter than that following heparinantibiotic locks treatment, but is not statistically significant) [Onder 2008]; medicine (no evidence of hemorrhage or any adverse effect due to topical application of t-PA. Control and t-PA treated rats show fibrosis inhibition 6 weeks after surgery and show no significant difference in inflammation or with regard to necrosis and abscess formation) [Cekinmez 2008]
Names used in synthetic construct: Tissue plasminogen activator [Sun 2009, Ma 2009, Cuadrado 2008, Luo 2008, Onder 2008, Cekinmez 2008, Lobov 2008]; tPA [Sun 2009, Ma 2009, Luo 2008, Onder 2008]; t-PA [Cuadrado 2008, Cekinmez 2008, Lobov 2008]

References:
[Lijnen 1992] Lijnen, H.R.; Webb, P.D.; van Hoef, B.; De Cock, F.; Stassen, J.M.; Prior, S.D.; Collen, D. Biochemical and biological properties of a recombinant tissue-type plasminogen activator derived from the rat JMI-229 cell line (1992), Thromb. Haemost., 67, 239-247.
[Nulkar 1991] Nulkar, M.W.; Darad, R.; Subramanian, M.; Pawse, A.R. Plasminogen activator: isolation and purification from lymphosarcoma of ascites bearing mice (1991), J. Biosci., 16, 223-233.
[Fredriksson 2004] Fredriksson, L.; Li, H.; Fieber, C.; Li, X.; Eriksson, U. Tissue plasminogen activator is a potent activator of PDGF-CC (2004), EMBO J., 23, 3793-3802.
[Medina 2005] Medina, M.G.; Ledesma, M.D.; Dominguez, J.E.; Medina, M.; Zafra, D.; Alameda, F.; Dotti, C.G.; Navarro, P. Tissue plasminogen activator mediates amyloid-induced neurotoxicity via Erk1/2 activation (2005), EMBO J., 24, 1706-1716.
[Hu 2006] Hu, K.; Yang, J.; Tanaka, S.; Gonias, S.L.; Mars, W.M.; Liu, Y. Tissue-type plasminogen activator acts as a cytokine that triggers intracellular signal transduction and induces matrix metalloproteinase-9 gene expression (2006), J. Biol. Chem., 281, 2120-2127.
[Komoriya 2007] Komoriya, K.; Kato, Y.; Hayashi, Y.; Ohsuye, K.; Nishigaki, R.; Sugiyama, Y. Characterization of the hepatic disposition of lanoteplase, a rationally designed variant of tissue plasminogen activator in rodents (2007), Drug Metab. Dispos., 35, 469-475.
[Lund 2006] Lund, L.R.; Green, K.A.; Stoop, A.A.; Ploug, M.; Almholt, K.; Lilla, J.; Nielsen, B.S.; Christensen, I.J.; Craik, C.S.; Werb, Z.; Dan?, K.; R?mer, J. Plasminogen activation independent of uPA and tPA maintains wound healing in gene-deficient mice (2006), EMBO J., 25, 2686-2697.
[Zou 2006] Zou, T.; Ling, C.; Xiao, Y.; Tao, X.; Ma, D.; Chen, Z.L.; Strickland, S.; Song, H. Exogenous tissue plasminogen activator enhances peripheral nerve regeneration and functional recovery after injury in mice (2006), J. Neuropathol. Exp. Neurol., 65, 78-86.
[Cacquevel 2007] Cacquevel, M.; Launay, S.; Castel, H.; Benchenane, K.; Cheenne, S.; Buee, L.; Moons, L.; Delacourte, A.; Carmeliet, P.; Vivien, D. Ageing and amyloid-beta peptide deposition contribute to an impaired brain tissue plasminogen activator activity by different mechanisms (2007), Neurobiol. Dis., 27, 164-173.
[Sun 2009] Sun, H.Y.; Szlam, F.; Levy, J.H.; Csete, M.E.; Tanaka, K.A. Antifibrinolytic agents reduce tissue plasminogen activator-mediated neuronal toxicity in vitro (2009), Acta Anaesthesiol. Scand., 53, 325-331.
[Lian 2008] Lian, X.; Yang, L.; Gao, Q.; Yang, T. IL-1alpha is a potent stimulator of keratinocyte tissue plasminogen activator expression and regulated by TGF-beta1 (2008), Arch. Dermatol. Res., 300, 185-193.
[Ma 2009] Ma, Y.H.; Wu, S.Y.; Wu, T.; Chang, Y.J.; Hua, M.Y.; Chen, J.P. Magnetically targeted thrombolysis with recombinant tissue plasminogen activator bound to polyacrylic acid-coated nanoparticles (2009), Biomaterials, 30, 3343-3351.
[Adibhatla 2008] Adibhatla, R.M.; Hatcher, J.F. Tissue plasminogen activator (tPA) and matrix metalloproteinases in the pathogenesis of stroke: therapeutic strategies (2008), CNS Neurol. Disord. Drug Targets, 7, 243-253.
[Hu 2008] Hu, K.; Lin, L.; Tan, X.; Yang, J.; Bu, G.; Mars, W.M.; Liu, Y. tPA protects renal interstitial fibroblasts and myofibroblasts from apoptosis (2008), J. Am. Soc. Nephrol., 19, 503-514.
[Cuadrado 2008] Cuadrado, E.; Ortega, L.; Hernandez-Guillamon, M.; Penalba, A.; Fernandez-Cadenas, I.; Rosell, A.; Montaner, J. Tissue plasminogen activator (t-PA) promotes neutrophil degranulation and MMP-9 release (2008), J. Leukoc. Biol., 84, 207-214.
[Luo 2008] Luo, M.; Tao, P.; Li, J.; Zhou, S.; Guo, D.; Pan, Z. Immunization with plasmid DNA encoding influenza A virus nucleoprotein fused to a tissue plasminogen activator signal sequence elicits strong immune responses and protection against H5N1 challenge in mice (2008), J. Virol. Methods, 154, 121-127.
[Hou 2009] Hou, S.J.; Yen, F.C.; Tsai, S.J. Is dysfunction of the tissue plasminogen activator (tPA)-plasmin pathway a link between major depression and cardiovascular disease? (2009), Med. Hypotheses, 72, 166-168.
[Onder 2008] Onder, A.M.; Chandar, J.; Simon, N.; Diaz, R.; Nwobi, O.; Abitbol, C.L.; Zilleruelo, G. Comparison of tissue plasminogen activator-antibiotic locks with heparin-antibiotic locks in children with catheter-related bacteraemia (2008), Nephrol. Dial. Transplant., 23, 2604-2610.
[Lee 2008] Lee, S.Y.; Kim, H.J.; Lee, W.J.; Joo, S.H.; Jeon, S.J.; Kim, J.W.; Kim, H.S.; Han, S.H.; Lee, J.; Park, S.H.; Cheong, J.H.; Kim, W.K.; Ko, K.H.; Shin, C.Y. Differential regulation of matrix metalloproteinase-9 and tissue plasminogen activator activity by the cyclic-AMP system in lipopolysaccharide-stimulated rat primary astrocytes (2008), Neurochem. Res., 33, 2324-2334.
[Cekinmez 2008] Cekinmez, M.; Erdogan, B.; Tufan, K.; Sarica, F.B.; Ozen, O.; Caner, H. Is topical tissue plasminogen activator application effective on prevention of post-laminectomy epidural fibrosis? An experimental study (2008), Neurol. Res., 31, 322-326.
[Lobov 2008] Lobov, S.; Croucher, D.R.; Saunders, D.N.; Ranson, M. Plasminogen activator inhibitor type 2 inhibits cell surface associated tissue plasminogen activator in vitro: potential receptor interactions (2008), Thromb. Haemost., 100, 319-329.
[Pothakos 2010] Pothakos, K.; Robinson, J.K.; Gravanis, I.; Marsteller, D.A.; Dewey, S.L.; Tsirka, S.E. Decreased serotonin levels associated with behavioral disinhibition in tissue plasminogen activator deficient (tPA-/-) mice (2010), Brain Res., 1326, 135-142.
[David 2010] David, H.N.; Haelewyn, B.; Risso, J.J.; Colloch, N.; Abraini, J.H. Xenon is an inhibitor of tissue-plasminogen activator: adverse and beneficial effects in a rat model of thromboembolic stroke (2010), J. Cereb. Blood Flow Metab., 30, 718-728.
[Hultman 2010] Hultman, K.; Bjoerklund, U.; Hansson, E.; Jern, C. Potentiating effect of endothelial cells on astrocytic plasminogen activator inhibitor type-1 gene expression in an in vitro model of the blood-brain barrier (2010), Neuroscience, 166, 408-415.
[Kim 2010a] Kim, S.; von Recum, H.A. Endothelial progenitor populations in differentiating embryonic stem cells. II. Drug selection and functional characterization (2010), Tissue Eng. Part A, 16, 1065-1074.
[Baron 2010] Baron, A.; Hommet, Y.; Casse, F.; Vivien, D. Tissue-type plasminogen activator induces plasmin-dependent proteolysis of intracellular neuronal nitric oxide synthase (2010), Biol. Cell, 102, 539-547.
[Ohki 2010] Ohki, M.; Ohki, Y.; Ishihara, M.; Nishida, C.; Tashiro, Y.; Akiyama, H.; Komiyama, H.; Lund, L.R.; Nitta, A.; Yamada, K.; Zhu, Z.; Ogawa, H.; Yagita, H.; Okumura, K.; Nakauchi, H.; Werb, Z.; Heissig, B.; Hattori, K. Tissue type plasminogen activator regulates myeloid-cell dependent neoangiogenesis during tissue regeneration (2010), Blood, 115, 4302-4312.
[Zhang 2010] Zhang, H.; Bi, F.; Xiao, C.; Liu, J.; Wang, Z.; Liu, J.N.; Zhang, J. The Kringle-2 domain of tissue plasminogen activator significantly reduces mortality and brain infarction in middle cerebral artery occlusion rats (2010), Int. J. Mol. Med., 26, 225-230.
[Correa 2011] Correa, F.; Gauberti, M.; Parcq, J.; Macrez, R.; Hommet, Y.; Obiang, P.; Hernangomez, M.; Montagne, A.; Liot, G.; Guaza, C.; Maubert, E.; Ali, C.; Vivien, D.; Docagne, F. Tissue plasminogen activator prevents white matter damage following stroke (2011), J. Exp. Med., 208, 1229-1242.
[Emmetsberger 2010] Emmetsberger, J.; Mirrione, M.M.; Zhou, C.; Fernandez-Monreal, M.; Siddiq, M.M.; Ji, K.; Tsirka, S.E. Tissue plasminogen activator alters intracellular sequestration of zinc through interaction with the transporter ZIP4 (2010), J. Neurosci., 30, 6538-6547.
[Sashindranath 2011] Sashindranath, M.; Samson, A.L.; Downes, C.E.; Crack, P.J.; Lawrence, A.J.; Li, Q.X.; Ng, A.Q.; Jones, N.C.; Farrugia, J.J.; Abdella, E.; Vassalli, J.D.; Madani, R.; Medcalf, R.L. Compartment- and context-specific changes in tissue-type plasminogen activator (tPA) activity following brain injury and pharmacological stimulation (2011), Lab. Invest., 91, 1079-1091.
[Kim 2011] Kim, J.W.; Lee, S.H.; Ko, H.M.; Kwon, K.J.; Cho, K.S.; Choi, C.S.; Park, J.H.; Kim, H.Y.; Lee, J.; Han, S.H.; Ignarro, L.J.; Cheong, J.H.; Kim, W.K.; Shin, C.Y. Biphasic regulation of tissue plasminogen activator activity in ischemic rat brain and in cultured neural cells: Essential role of astrocyte-derived plasminogen activator inhibitor-1 (2011), Neurochem. Int., 58, 423-433.
[Xin 2010] Xin, H.; Li, Y.; Shen, L.H.; Liu, X.; Wang, X Zhang, J.; Pourabdollah-Nejad, S.; Zhang, C.; Zhang, L.; Jiang, H.; Zhang, Z.G.; Chopp, M.: Increasing tPA activity in astrocytes induced by multipotent mesenchymal stromal cells facilitate neurite outgrowth after stroke in the mouse (2010), PLoS ONE, 5, e9027.
[Schonfeld-Dado 2011] Schonfeld-Dado, E.; Segal, M. Activity deprivation induces neuronal cell death: mediation by tissue-type plasminogen activator (2011), PLoS ONE, 6, e25919.
[Noel 2011] Noel, M.; Norris, E.H.; Strickland, S. Tissue plasminogen activator is required for the development of fetal alcohol syndrome in mice (2011), Proc. Natl. Acad. Sci. USA, 108, 5069-5074.
[Macrez 2010] Macrez, R.; Bezin, L.; Le Mauff, B.; Ali, C.; Vivien, D. Functional occurrence of the interaction of tissue plasminogen activator with the NR1 subunit of N-methyl-D-aspartate receptors during stroke (2010), Stroke, 41, 2950-2955.
[Shen 2011] Shen, L.H.; Xin, H.; Li, Y.; Zhang, R.L.; Cui, Y.; Zhang, L.; Lu, M.; Zhang, Z.G.; Chopp, M. Endogenous tissue plasminogen activator mediates bone marrow stromal cell-induced neurite remodeling after stroke in mice (2011), Stroke, 42, 459-464.
[Ly 2019] Ly, D.; Donahue, D.; Walker, M.J.; Ploplis, V.A.; McArthur, J.D.; Ranson, M.; Castellino, F.J.; Sanderson-Smith, M.L. Characterizing the role of tissue-type plasminogen activator in a mouse model of Group A streptococcal infection (2019), Microbes Infect., 21, 412-417 .
[Garcia-Vazquez 2019] Garcia-Vazquez, F.A.; Soriano-Ubeda, C.; Laguna-Barraza, R.; Izquierdo-Rico, M.J.; Navarrete, F.A.; Visconti, P.E.; Gutierrez-Adan, A.; Coy, P. Tissue plasminogen activator (tPA) of paternal origin is necessary for the success of in vitro but not of in vivo fertilisation in the mouse (2019), Reprod. Fertil. Dev., 31, 433-442 .